folate(in) + ATP + H2O = folate(out) + ADP + phosphate + H(+)
Rhea reaction RHEA:66764

Left side:
- folate [folate(2−)] (inside): CHEBI:62501; formula C19H17N7O6, charge -2; SMILES Nc1nc2ncc(CNc3ccc(C(=O)N[C@@H](CCC(=O)[O-])C(=O)[O-])cc3)nc2c(=O)[nH]1
- ATP [ATP(4−)]: CHEBI:30616; formula C10H12N5O13P3, charge -4; SMILES Nc1ncnc2c1ncn2[C@@H]1O[C@H](COP(=O)([O-])OP(=O)([O-])OP(=O)([O-])[O-])[C@@H](O)[C@H]1O
- H2O [water]: CHEBI:15377; formula H2O, charge 0; SMILES O
Right side:
- folate [folate(2−)] (outside): CHEBI:62501; formula C19H17N7O6, charge -2; SMILES Nc1nc2ncc(CNc3ccc(C(=O)N[C@@H](CCC(=O)[O-])C(=O)[O-])cc3)nc2c(=O)[nH]1
- ADP [ADP(3−)]: CHEBI:456216; formula C10H12N5O10P2, charge -3; SMILES Nc1ncnc2c1ncn2[C@@H]1O[C@H](COP(=O)([O-])OP(=O)([O-])[O-])[C@@H](O)[C@H]1O
- phosphate [hydrogenphosphate]: CHEBI:43474; formula HO4P, charge -2; SMILES O=P([O-])([O-])O
- H(+) [hydron]: CHEBI:15378; formula H, charge 1; SMILES [H+]
Reaction SMILES (left to right): NC1=NC2=C(N=C(CNC3=CC=C(C(=O)N[C@@H](CCC(=O)[O-])C(=O)[O-])C=C3)C=N2)C(=O)N1.NC1=NC=NC2=C1N=CN2[C@@H]1O[C@H](COP(=O)([O-])OP(=O)([O-])OP(=O)([O-])[O-])[C@@H](O)[C@H]1O.[H]O[H]>>NC1=NC2=C(N=C(CNC3=CC=C(C(=O)N[C@@H](CCC(=O)[O-])C(=O)[O-])C=C3)C=N2)C(=O)N1.NC1=NC=NC2=C1N=CN2[C@@H]1O[C@H](COP(=O)([O-])OP(=O)([O-])[O-])[C@@H](O)[C@H]1O.O=P([O-])([O-])O.[H+]
Status: approved, transport across a membrane, chemically balanced.

Enzymes curated in Swiss-Prot (6 proteins, 3 organisms):
- Homo sapiens (Human): ABCC4, ATP-binding cassette sub-family C member 4 (O15439; physiological direction left-to-right; experimental; PMID:12036927); ABCC5, ATP-binding cassette sub-family C member 5 (O15440; physiological direction left-to-right; experimental; PMID:15899835)
- Mus musculus (Mouse): Abcc4, ATP-binding cassette sub-family C member 4 (E9Q236; physiological direction left-to-right; by similarity); Abcc5, ATP-binding cassette sub-family C member 5 (Q9R1X5; by similarity)
- Rattus norvegicus (Rat): Abcc4, ATP-binding cassette subfamily C member 4 (F1M3J4; physiological direction left-to-right; by similarity); Abcc5, ATP-binding cassette sub-family C member 5 (Q9QYM0; physiological direction left-to-right; by similarity)

Literature: PMID:15899835
